Class: protein

Ligands:
- (+)-JQ1 (inhibitor, inhibition; pIC50 8.0; mouse; PMID 22901802)
- (+)-JQ1 (inhibitor, inhibition; pIC50 8.0; human; PMID 22901802)
- GSK852 (inhibitor, inhibition; pKd 8.8; human; PMID 34260229)
- GSK852 (inhibitor, inhibition; pKd 4.8; human; PMID 34260229)
- WNY0824 (inhibitor, inhibition; pIC50 6.5; human; PMID 32088495)
- XD14 (inhibitor, inhibition; pKd 5.9; human; PMID 24272870)

Target: bromodomain testis associated
Family: Non-enzymatic BRD containing proteins
Genes: human BRDT; mouse Brdt; rat Brdt